# Myosin-IIIb (gene MYO3B, UniProt Q8WXR4, HMDBP09456, locus 2q31.1-q31.2)

Organism: Homo sapiens
Type: enzyme
EC: 2.7.11.1
Location: Cytoplasm; cytoskeleton
General function: Involved in motor activity
Specific function: Probable actin-based motor with a protein kinase activity
Domains: Pkinase (PF00069), IQ (PF00612), Myosin_head (PF00063)

## Associated metabolites
Adenosine triphosphate; ADP

## Gene Ontology
Component: myosin complex; macromolecular complex; protein complex
Function: nucleoside-triphosphatase activity; protein kinase activity; pyrophosphatase activity; hydrolase activity, acting on acid anhydrides, in phosphorus-containing anhydrides; protein serine/threonine kinase activity; hydrolase activity, acting on acid anhydrides; motor activity; hydrolase activity; transferase activity; transferase activity, transferring phosphorus-containing groups; kinase activity; nucleoside binding; purine nucleoside binding; adenyl nucleotide binding; adenyl ribonucleotide binding; atp binding; catalytic activity; binding
Process: phosphorylation; protein amino acid phosphorylation; metabolic process; phosphate metabolic process; phosphorus metabolic process; cellular metabolic process

## References
PMID 14702039, PMID 15815621, PMID 17344846, PMID 11991710